Caption: Signaling of the phosphatase and tensin homolog deleted on chromosome ten (PTEN)/PI3K/Akt pathway. PTEN converts phosphatidylinositol (3,4,5)-triphosphate (PIP3) into phosphatidylinositol (4,5)-bisphosphate (PIP2), thus inhibiting Akt activation and peripheral nerve regeneration. Activation of PI3K and Akt signals through deletion of PTEN [BPV (pic) or siRNA] increases regeneration of axons in injury. These impacts appear to be independent of mammalian target of rapamycin (mTOR) but require the activity of PI3K and Akt (Duraikannu, original illustration).
Paper: Beyond Trophic Factors: Exploiting the Intrinsic Regenerative Properties of Adult Neurons. Arul Duraikannu, et al. Front Cell Neurosci. 2019;13:128. PMC6460947, F2
Pathway figure: Signaling of the phosphatase and tensin homolog deleted on chromosome ten (PTEN)/PI3K/Akt pathway
